Possible Homo sapiens genes, matched automatically to the figure's text: INS, DBP, MBP

Caption: Biological fate of ingested plant-derived (poly)phenols and their metabolic outcomes. Schematic diagram summarizes the main metabolic outcomes promoted by in vivo administration of: (1) capsaicin, (2) resveratrol, (3) epigallocatechin-3-gallate, and (4) quercetin. Despite their limited absorption and low bioavailability, these compounds consistently improve diverse metabolic outcomes. On the other hand, they also modulate the colon microbiota, albeit the currently available data do not support yet whether such modulation is a feasible mechanism of action for their metabolic properties. HDL, high-density lipoprotein; LDL, low-density lipoprotein; VLDL, very-low-density lipoprotein; GLU, blood glucose; INS, insulin; DNL, de novo lipogenesis, TAG, triacylglycerols; SBP, systolic blood pressure; DBP, diastolic blood pressure; MBP, mean blood pressure; WAT, white adipose tissue; BW, body weight. The arrows imply the kinetics routes; question mark (?) implies lack of consistent data to implicate the respective pathway in the displayed metabolic outcomes. The diagram has been created with BioRender.com.
Paper: Plant-Derived (Poly)phenols and Their Metabolic Outcomes: The Pursuit of a Role for the Gut Microbiota. Perla Lopes de Freitas, et al. Nutrients. 2022 Sep;14(17):3510. PMC9460414, F1
Pathway figure: Plant-Derived (Poly)phenols and Their Metabolic Outcomes: The Pursuit of a Role for the Gut Microbiota
